Organism: Homo sapiens
Source: iPTMnet

Substrates (phosphorylation sites) (1):
- HSF1 (heat shock transcription factor 1): S307 (PRO); PMID 12917326, 9121459

Enzyme: PR:000000104
